Organism: Aspergillus niger (strain ATCC MYA-4892 / CBS 513.88 / FGSC A1513)

Member: Non-reducing polyketide synthase adaA, gene adaA, UniProt A2QX22, EC 2.3.1.-
  holo-[ACP] + 9 malonyl-CoA + acetyl-CoA + 9 H(+) => 3-(2,4-dioxopentyl)-3,6,8,9-tetrahydroxy-1-oxo-1,2,3,4-tetrahydroanthracene-2-carboxyl-[ACP] + 9 CO2 + 10 CoA + 2 H2O [RHEA:64088] PMID:21866960
  Cofactors: pantetheine 4'-phosphate
  Function: Non-reducing polyketide synthase; part of the gene cluster that mediates the biosynthesis of the linear tetracyclic TAN-1612 neuropeptide Y receptor antagonist (PubMed:21866960). The decaketide backbone of TAN-1612 is synthesized by the non-reducing polyketide synthase adaA via condensation of one acetyl-CoA starter unit with 9 malonyl-CoA units. The FAD-dependent monooxygenase adaC then performs hydroxylation at C2 while the polaketide chain is still attached to the NRPKS adaA (PubMed:21866960). The alpha-hydroxylation step at C2 appears to be crucial for the following C18-C1 Claisen cyclization and release of the C9-hydroxyl version of TAN-1612 from the NRPKS adaA, two steps performed by the lactamase-like protein adaB (PubMed:21866960). Finally, the O-methyltransferase adaD performs the C9 O-methylation to complete the biosynthesis of TAN-1612 (PubMed:21866960).
  Evidence for the pathway: experimental (PMID:21866960)
Member: Lactamase-like protein adaB, gene adaB, UniProt A2QX23, EC 3.1.-.-
  3-(2,4-dioxopentyl)-2,3,6,8,9-pentahydroxy-1-oxo-1,2,3,4-tetrahydroanthracene-2-carboxyl-[ACP] => 2-acetyl-3,4a,8,10,11,12a-hexahydroxy-1,4,4a,5,12,12a-hexahydrotetracene-1,12-dione + holo-[ACP] + H(+) [RHEA:64096] PMID:21866960
  Cofactors: Zn(2+)
  Function: Lactamase-like protein; part of the gene cluster that mediates the biosynthesis of the linear tetracyclic TAN-1612 neuropeptide Y receptor antagonist (PubMed:21866960). The decaketide backbone of TAN-1612 is synthesized by the non-reducing polyketide synthase adaA via condensation of one acetyl-CoA starter unit with 9 malonyl-CoA units. The FAD-dependent monooxygenase adaC then performs hydroxylation at C2 while the polaketide chain is still attached to the NRPKS adaA (PubMed:21866960). The alpha-hydroxylation step at C2 appears to be crucial for the following C18-C1 Claisen cyclization and release of the C9-hydroxyl version of TAN-1612 from the NRPKS adaA, two steps performed by the lactamase-like protein adaB (PubMed:21866960). Finally, the O-methyltransferase adaD performs the C9 O-methylation to complete the biosynthesis of TAN-1612 (PubMed:21866960).
  Evidence for the pathway: experimental (PMID:21866960)
Member: FAD-dependent monooxygenase adaC, gene adaC, UniProt A2QX24, EC 1.-.-.-
  3-(2,4-dioxopentyl)-3,6,8,9-tetrahydroxy-1-oxo-1,2,3,4-tetrahydroanthracene-2-carboxyl-[ACP] + NADPH + O2 + H(+) => 3-(2,4-dioxopentyl)-2,3,6,8,9-pentahydroxy-1-oxo-1,2,3,4-tetrahydroanthracene-2-carboxyl-[ACP] + NADP(+) + H2O [RHEA:64092] PMID:21866960
  Cofactors: FAD
  Evidence for the pathway: experimental (PMID:21866960)
Member: O-methyltransferase adaD, gene adaD, UniProt A2QX25, EC 2.1.1.-
  2-acetyl-3,4a,8,10,11,12a-hexahydroxy-1,4,4a,5,12,12a-hexahydrotetracene-1,12-dione + S-adenosyl-L-methionine => TAN-1612 + S-adenosyl-L-homocysteine + H(+) [RHEA:64100] PMID:21866960
  Evidence for the pathway: experimental (PMID:21866960)
Member: Non-reducing polyketide synthase albA, gene albA, UniProt A2QUI2, EC 2.3.1.-
  6 malonyl-CoA + acetyl-CoA + 6 H(+) => naphtopyrone YWA1 + 6 CO2 + 7 CoA + H2O [RHEA:62652] PMID:31067027
  Evidence for the pathway: curator inference (PMID:31067027)
Member: Cytochrome P450 monooxygenase aunB, gene aunB, UniProt A2QBE8, EC 1.-.-.-
  2 fonsecin B + NADPH + O2 + H(+) => aurasperone B + NADP(+) + 2 H2O [RHEA:62788] PMID:31067027
  2 rubrofusarin B + NADPH + O2 + H(+) => aurasperone A + NADP(+) + 2 H2O [RHEA:62796] PMID:31067027
  Cofactors: heme
  Function: Cytochrome P450 monooxygenase; part of the gene cluster that mediates the biosynthesis of aurasperone B, a dimeric gamma-naphthopyrone (PubMed:31067027). The first step in the biosynthesis of aurasperone B is the production of gamma-naphthopyrone precursor YWA1 by the non-reducing polyketide synthase albA, via condensation of one acetyl-CoA starter unit with 6 malonyl-CoA units (PubMed:31067027). YWA1 is then methylated by aunE at position C-6 to yield foncesin which is further methylated at position C-8 by aunD to produce fonsecin B (Probable). A key enzyme in the biosynthetic pathway is the cytochrome P450 monooxygenase aunB which catalyzes the oxidative dimerization of fonsecin B to aurasperone B (PubMed:31067027). AunB also catalyzes the oxidative dimerization of rubrofusarin B into aurasperone A (PubMed:31067027).
  Evidence for the pathway: experimental (PMID:31067027)
Member: O-methyltransferase aunD, gene aunD, UniProt A2QBF0, EC 2.1.1.-
  Function: O-methyltransferase; part of the gene cluster that mediates the biosynthesis of aurasperone B, a dimeric gamma-naphthopyrone (PubMed:31067027). The first step in the biosynthesis of aurasperone B is the production of gamma-naphthopyrone precursor YWA1 by the non-reducing polyketide synthase albA, via condensation of one acetyl-CoA starter unit with 6 malonyl-CoA units (PubMed:31067027). YWA1 is then methylated by aunE at position C-6 to yield foncesin which is further methylated at position C-8 by aunD to produce fonsecin B (Probable). A key enzyme in the biosynthetic pathway is the cytochrome P450 monooxygenase aunB which catalyzes the oxidative dimerization of fonsecin B to aurasperone B (PubMed:31067027). AunB also catalyzes the oxidative dimerization of rubrofusarin B into aurasperone A (PubMed:31067027).
  Evidence for the pathway: curator inference (PMID:31067027)
Member: O-methyltransferase aunE, gene aunE, UniProt A2QBF1, EC 2.1.1.-
  Function: O-methyltransferase; part of the gene cluster that mediates the biosynthesis of aurasperone B, a dimeric gamma-naphthopyrone (PubMed:31067027). The first step in the biosynthesis of aurasperone B is the production of gamma-naphthopyrone precursor YWA1 by the non-reducing polyketide synthase albA, via condensation of one acetyl-CoA starter unit with 6 malonyl-CoA units (PubMed:31067027). YWA1 is then methylated by aunE at position C-6 to yield foncesin which is further methylated at position C-8 by aunD to produce fonsecin B (Probable). A key enzyme in the biosynthetic pathway is the cytochrome P450 monooxygenase aunB which catalyzes the oxidative dimerization of fonsecin B to aurasperone B (PubMed:31067027). AunB also catalyzes the oxidative dimerization of rubrofusarin B into aurasperone A (PubMed:31067027).
  Evidence for the pathway: curator inference (PMID:31067027)
Member: Trans-enoyl reductase caaB, gene caaB, UniProt A2QQU5, EC 1.-.-.-
  Function: Trans-enoyl reductase; part of the gene cluster that produces the acyltetronic acid derivatives carlosic acid, agglomerin F and carlosic acid methyl ether (PubMed:25044953). The PKS domains of caaA condenses two malonyl-CoAs into an acetyl starter unit, and form 1,3-diketohexanyl-ACP with the help of the trans-enoyl reductase caaB. Next, the C domain of caaA forms the ester bond between the acyl chain and L-malic acid (derived from the TCA cycle) and accepted by the A domain instead of an amino acid. Finally, the terminal reductase/Dieckmann cyclization (R/DKC) domain cyclizes the intermediate and releases the product as carlosic acid (PubMed:25044953). Decarboxylation of carlosic acid followed by formation of the exocyclic double bond is likely to be catalyzed by the cytochrome P450 monooxygenase caaC. Thus, decarboxylation and oxidation would be coupled (performed by one enzyme) through concomitant abstraction of the hydrogen at C-4. Finally, sequential oxidations of the terminal C-10 methyl group to form carboxylic acid would be catalyzed by the 2-oxoglutarate-dependent dioxygenase caaD, which is required for the biosynthesis of agglomerin F (PubMed:25044953).
  Evidence for the pathway: by similarity
Member: Cytochrome P450 monooxygenase caaC, gene caaC, UniProt A2QQU9, EC 1.14.-.-
  Cofactors: heme
  Location: Membrane; Single-pass membrane protein
  Function: Cytochrome P450 monooxygenase; part of the g ene cluster that produces the acyltetronic acid derivatives carlosic acid, agglomerin F and carlosic acid methyl ether (PubMed:25044953). Within the pathway, caaC catalyzes both decarboxylation and oxidation through concomitant abstraction of the hydrogen at C-4 of carlosic acid produced by the PKS_NRPS caaA with the help of the of the trans-enoyl reductase caaB (PubMed:25044953). Further sequential oxidations of the terminal C-10 methyl group to form carboxylic acid would then be catalyzed by the 2-oxoglutarate-dependent dioxygenase caaD is required for the biosynthesis of agglomerin F (PubMed:25044953).
  Evidence for the pathway: experimental (PMID:25044953)
Member: 2-oxoglutarate-dependent dioxygenase caaD, gene caaD, UniProt A2QQU4, EC 1.14.-.-
  Cofactors: Fe(2+)
  Function: 2-oxoglutarate-dependent dioxygenase; part of the gene cluster that produces the acyltetronic acid derivatives carlosic acid, agglomerin F and carlosic acid methyl ether (PubMed:25044953). CaaD catalyzes the sequential oxidations of the terminal C-10 methyl group of the caaC product to form carboxylic acid which is necessary for the biosynthesis of agglomerin F (PubMed:25044953).
  Evidence for the pathway: experimental (PMID:25044953)
Member: Non-reducing polyketide synthase epaA, gene epaA, UniProt A2QTE9, EC 2.3.1.-
  Cofactors: pantetheine 4'-phosphate
  Function: Non-reducing polyketide synthase; part of the gene cluster that mediates the biosynthesis of nigerpyrone and its derivatives carbonarone A and pestalamide A (PubMed:30384904). The biosynthesis pathway begins with the polyketide assembly by epaA to form phenylacetyl triketide precursor from successive condensation of two malonyl-CoA, presumably with one phenylacetyl-CoA starter unit produced by the phenylacetyl-CoA ligase epaB (PubMed:30384904). For the nigerpyrone biosynthesis, the reactive polyketide chain is released as an aldehyde through the R-domain. A nonenzymatic cyclization and dehydration may create nigerpyrone (PubMed:30384904). For the biosynthesis of carbonarone A and pestalamide A, an extra methyl group is added through the C-methyltransferase domain. Several further steps involving the dehydrogenase orf1, the cytochrome P450 monooxygenase orf2 and the FAD-dependent monooxygenase orf3 are required to form a carbonarone A precursor which is converted to carbonarone A via cyclization (PubMed:30384904). The O-acetyltransferase epaC could catalyze the transfer of 2-methylsuccinyl-CoA, a common intermediate in the ethylmalonyl-CoA pathway, to generate the final product pestalamide A (Probable).
  Evidence for the pathway: experimental (PMID:30384904)
Member: Phenylacetyl-CoA ligase epaB, gene epaB, UniProt A2QTE5, EC 6.2.1.-
  Function: Phenylacetyl-CoA ligase; part of the gene cluster that mediates the biosynthesis of nigerpyrone and its derivatives carbonarone A and pestalamide A (PubMed:30384904). The biosynthesis pathway begins with the polyketide assembly by epaA to form phenylacetyl triketide precursor from successive condensation of two malonyl-CoA, presumably with one phenylacetyl-CoA starter unit produced by the phenylacetyl-CoA ligase epaB (PubMed:30384904). For the nigerpyrone biosynthesis, the reactive polyketide chain is released as an aldehyde through the R-domain. A nonenzymatic cyclization and dehydration may create nigerpyrone (PubMed:30384904). For the biosynthesis of carbonarone A and pestalamide A, an extra methyl group is added through the C-methyltransferase domain. Several further steps involving the dehydrogenase orf1, the cytochrome P450 monooxygenase orf2 and the FAD-dependent monooxygenase orf3 are required to form a carbonarone A precursor which is converted to carbonarone A via cyclization (PubMed:30384904). The O-acetyltransferase epaC could catalyze the transfer of 2-methylsuccinyl-CoA, a common intermediate in the ethylmalonyl-CoA pathway, to generate the final product pestalamide A (Probable).
  Evidence for the pathway: curator inference (PMID:30384904)
Member: O-acetyltransferase epaC, gene epaC, UniProt A2QTE3, EC 2.3.1.-
  Function: O-acetyltransferase; part of the gene cluster that mediates the biosynthesis of nigerpyrone and its derivatives carbonarone A and pestalamide A (PubMed:30384904). The biosynthesis pathway begins with the polyketide assembly by epaA to form phenylacetyl triketide precursor from successive condensation of two malonyl-CoA, presumably with one phenylacetyl-CoA starter unit produced by the phenylacetyl-CoA ligase epaB (PubMed:30384904). For the nigerpyrone biosynthesis, the reactive polyketide chain is released as an aldehyde through the R-domain. A nonenzymatic cyclization and dehydration may create nigerpyrone (PubMed:30384904). For the biosynthesis of carbonarone A and pestalamide A, an extra methyl group is added through the C-methyltransferase domain. Several further steps involving the dehydrogenase orf1, the cytochrome P450 monooxygenase orf2 and the FAD-dependent monooxygenase orf3 are required to form a carbonarone A precursor which is converted to carbonarone A via cyclization (PubMed:30384904). The O-acetyltransferase epaC could catalyze the transfer of 2-methylsuccinyl-CoA, a common intermediate in the ethylmalonyl-CoA pathway, to generate the final product pestalamide A (Probable).
  Evidence for the pathway: curator inference (PMID:30384904)
Member: O-methyltransferase kntB, gene ktnB, UniProt A2QK65, EC 2.1.1.-
  Cofactors: S-adenosyl-L-methionine
  Function: Non-reducing polyketide synthase; part of the gene cluster that mediates the biosynthesis of the bicoumarin kotanin (PubMed:22945023, PubMed:26389790). The non-reducing polyketide synthase ktnS first catalyzes the formation of the pentaketidic 4,7-dihydroxy-5-methylcoumarin from acetyl coenzyme A and 4 malonyl coenzyme A molecules (PubMed:17315249, PubMed:22945023). Further O-methylation by ktnB leads to the formation of 7-demethylsiderin (PubMed:17315249, PubMed:22945023, PubMed:26389790). Then, an oxidative phenol coupling catalyzed by the cytochrome P450 monooxygenase ktnC forms the 8,8'-dimer P-orlandin via dimerization the monomeric precursor, 7-demethylsiderin (PubMed:26389790). P-orlandin is subsequently O-methylated in a stepwise fashion to demethylkotanin and kotanin (PubMed:22945023).
  Evidence for the pathway: experimental (PMID:22945023)
Member: Bicoumarin synthase ktnC, gene ktnC, UniProt A2QK67, EC 1.14.-.-
  2 7-demethylsiderin + NADPH + O2 => orlandin + NADP(+) + 2 H2O [RHEA:62800] PMID:26389790
  Cofactors: heme
  Function: Non-reducing polyketide synthase; part of the gene cluster that mediates the biosynthesis of the bicoumarin kotanin (PubMed:22945023, PubMed:26389790). The non-reducing polyketide synthase ktnS first catalyzes the formation of the pentaketidic 4,7-dihydroxy-5-methylcoumarin from acetyl coenzyme A and 4 malonyl coenzyme A molecules (PubMed:17315249, PubMed:22945023). Further O-methylation by ktnB leads to the formation of 7-demethylsiderin (PubMed:17315249, PubMed:22945023, PubMed:26389790). Then, an oxidative phenol coupling catalyzed by the cytochrome P450 monooxygenase ktnC forms the 8,8'-dimer P-orlandin via dimerization the monomeric precursor, 7-demethylsiderin (PubMed:26389790). P-orlandin is subsequently O-methylated in a stepwise fashion to demethylkotanin and kotanin (PubMed:22945023).
  Evidence for the pathway: experimental (PMID:22945023, PMID:26389790)
Member: Kotanin synthase, gene ktnS, UniProt A2QK66, EC 2.3.1.-
  Cofactors: pantetheine 4'-phosphate
  Function: Non-reducing polyketide synthase; part of the gene cluster that mediates the biosynthesis of the bicoumarin kotanin (PubMed:22945023, PubMed:26389790). The non-reducing polyketide synthase ktnS first catalyzes the formation of the pentaketidic 4,7-dihydroxy-5-methylcoumarin from acetyl coenzyme A and 4 malonyl coenzyme A molecules (PubMed:17315249, PubMed:22945023). Further O-methylation by ktnB leads to the formation of 7-demethylsiderin (PubMed:17315249, PubMed:22945023, PubMed:26389790). Then, an oxidative phenol coupling catalyzed by the cytochrome P450 monooxygenase ktnC forms the 8,8'-dimer P-orlandin via dimerization the monomeric precursor, 7-demethylsiderin (PubMed:26389790). P-orlandin is subsequently O-methylated in a stepwise fashion to demethylkotanin and kotanin (PubMed:22945023).
  Evidence for the pathway: experimental (PMID:22945023)
Member: Malformin synthetase mlfA, gene mlfA, UniProt A2QYX4, EC 6.3.2.-
  Function: Nonribosomal peptide synthetase; part of the gene cluster that mediates the biosynthesis of malformins, cyclic pentapeptides with a disulfide bond between 2 consecutive cysteins, that show potential anti-tumor as well as antimalarial and antitrypanosomal properties (PubMed:30560908). The nonribosomal peptide synthetase mlfA is responsible of the formation of the cyclic pentapeptide (Probable). The malformin biosynthesis clusters in malformin-producing fungi also contain enzymes involved in the formation of the disulfide bond between the two consecutive cysteins within malformins, in addition to additional tailoring enzymes such as methyltransferases or oxidoreductases. They are also composed of up to 4 major facilitator superfamily transporters, and transcription factors probably involved in the regulation of the expression of those clusters (Probable).
  Evidence for the pathway: curator inference (PMID:30560908)
Member: Dehydrogenase orf1, gene orf1, UniProt A2QTF1, EC 1.-.-.-
  Function: Dehydrogenase; part of the gene cluster that mediates the biosynthesis of nigerpyrone and its derivatives carbonarone A and pestalamide A (PubMed:30384904). The biosynthesis pathway begins with the polyketide assembly by epaA to form phenylacetyl triketide precursor from successive condensation of two malonyl-CoA, presumably with one phenylacetyl-CoA starter unit produced by the phenylacetyl-CoA ligase epaB (PubMed:30384904). For the nigerpyrone biosynthesis, the reactive polyketide chain is released as an aldehyde through the R-domain. A nonenzymatic cyclization and dehydration may create nigerpyrone (PubMed:30384904). For the biosynthesis of carbonarone A and pestalamide A, an extra methyl group is added through the C-methyltransferase domain. Several further steps involving the dehydrogenase orf1, the cytochrome P450 monooxygenase orf2 and the FAD-dependent monooxygenase orf3 are required to form a carbonarone A precursor which is converted to carbonarone A via cyclization (PubMed:30384904). The O-acetyltransferase epaC could catalyze the transfer of 2-methylsuccinyl-CoA, a common intermediate in the ethylmalonyl-CoA pathway, to generate the final product pestalamide A (Probable).
  Evidence for the pathway: curator inference (PMID:30384904)
Member: Cytochrome P450 monooxygenase orf2, gene orf2, UniProt A2QTE8, EC 1.-.-.-
  Cofactors: heme
  Location: Membrane; Single-pass membrane protein
  Function: Cytochrome P450 monooxygenase; part of the gene cluster that mediates the biosynthesis of nigerpyrone and its derivatives carbonarone A and pestalamide A (PubMed:30384904). The biosynthesis pathway begins with the polyketide assembly by epaA to form phenylacetyl triketide precursor from successive condensation of two malonyl-CoA, presumably with one phenylacetyl-CoA starter unit produced by the phenylacetyl-CoA ligase epaB (PubMed:30384904). For the nigerpyrone biosynthesis, the reactive polyketide chain is released as an aldehyde through the R-domain. A nonenzymatic cyclization and dehydration may create nigerpyrone (PubMed:30384904). For the biosynthesis of carbonarone A and pestalamide A, an extra methyl group is added through the C-methyltransferase domain. Several further steps involving the dehydrogenase orf1, the cytochrome P450 monooxygenase orf2 and the FAD-dependent monooxygenase orf3 are required to form a carbonarone A precursor which is converted to carbonarone A via cyclization (PubMed:30384904). The O-acetyltransferase epaC could catalyze the transfer of 2-methylsuccinyl-CoA, a common intermediate in the ethylmalonyl-CoA pathway, to generate the final product pestalamide A (Probable).
  Evidence for the pathway: curator inference (PMID:30384904)
Member: FAD-dependent monooxygenase orf3, gene orf3, UniProt A2QTE7, EC 1.-.-.-
  Cofactors: FAD
  Location: Membrane; Single-pass membrane protein
  Function: FAD-dependent monooxygenase; part of the gene cluster that mediates the biosynthesis of nigerpyrone and its derivatives carbonarone A and pestalamide A (PubMed:30384904). The biosynthesis pathway begins with the polyketide assembly by epaA to form phenylacetyl triketide precursor from successive condensation of two malonyl-CoA, presumably with one phenylacetyl-CoA starter unit produced by the phenylacetyl-CoA ligase epaB (PubMed:30384904). For the nigerpyrone biosynthesis, the reactive polyketide chain is released as an aldehyde through the R-domain. A nonenzymatic cyclization and dehydration may create nigerpyrone (PubMed:30384904). For the biosynthesis of carbonarone A and pestalamide A, an extra methyl group is added through the C-methyltransferase domain. Several further steps involving the dehydrogenase orf1, the cytochrome P450 monooxygenase orf2 and the FAD-dependent monooxygenase orf3 are required to form a carbonarone A precursor which is converted to carbonarone A via cyclization (PubMed:30384904). The O-acetyltransferase epaC could catalyze the transfer of 2-methylsuccinyl-CoA, a common intermediate in the ethylmalonyl-CoA pathway, to generate the final product pestalamide A (Probable).
  Evidence for the pathway: curator inference (PMID:30384904)
Member: Hybrid PKS-NRPS synthetase pynA, gene pynA, UniProt A5ABG0, EC 2.3.1.-, 6.3.2.-
  Function: Hybrid PKS-NRPS synthetase; part of the gene cluster that mediates the biosynthesis of pyranonigrins, a family of antioxidative compounds (PubMed:24106156, PubMed:26414728). The first step of pyranonigrins biosynthesis is performed by the hybrid PKS-NRPS synthetase that condenses 6 malonyl-CoA units to an acetyl starter unit, to form a 1,3,5-trioxotetradecane-6,8-dienyl-ACP (PubMed:24106156). The enoyl reductase (ER) domain of pynA is likely to be functional during the first two rounds of polyketide chain extension, to generate the saturated C-C bonds of the alkyl side chain (Probable). PynA subsequently forms the amide bond between the acyl chain and L-serine (PubMed:24106156, PubMed:26414728). Although pynA has a terminal reductase domain, it appears to require the thioesterase pynI for the release of the straight-chain intermediate from pynA via the formation of a tetramic acid pyranonigrin J (PubMed:26414728). The methyltransferase pynC then coverts pyranonigrin J to pyranonigrin I via N-methylation (PubMed:26414728). The FAD-dependent monooxygenase pynG catalyzes an epoxidation-mediated cyclization to form the dihydro-gamma-pyrone moiety, followed by pynD-catalyzed oxidation of the alcohol to the ketone and enolization to yield the characteristic tetramic acid-fused gamma-pyrone core of pyranonigrin H (PubMed:26414728). Pyranonigrin H is substrate of pynH for dehydration-mediated exo-methylene formation from the serine side chain to produce pyranonigrin E, before the oxidase pynE reduces the exo-methylene of pyranonigrin E into a pendant methyl to form pyranonigrin G (PubMed:26414728). The FAD-linked oxidoreductase pynB performs the reverse reaction and converts pyranonigrin G back to pyranonigrin E (PubMed:26414728).
  Evidence for the pathway: experimental (PMID:24106156, PMID:26414728)
Member: FAD-linked oxidoreductase pynB, gene pynB, UniProt A5ABH0, EC 1.1.1.-
  Cofactors: FAD
  Function: FAD-linked oxidoreductase; part of the gene cluster that mediates the biosynthesis of pyranonigrins, a family of antioxidative compounds (PubMed:24106156, PubMed:26414728). The first step of pyranonigrins biosynthesis is performed by the hybrid PKS-NRPS synthetase that condenses 6 malonyl-CoA units to an acetyl starter unit, to form a 1,3,5-trioxotetradecane-6,8-dienyl-ACP (PubMed:24106156). The enoyl reductase (ER) domain of pynA is likely to be functional during the first two rounds of polyketide chain extension, to generate the saturated C-C bonds of the alkyl side chain (Probable). PynA subsequently forms the amide bond between the acyl chain and L-serine (PubMed:24106156, PubMed:26414728). Although pynA has a terminal reductase domain, it appears to require the thioesterase pynI for the release of the straight-chain intermediate from pynA via the formation of a tetramic acid pyranonigrin J (PubMed:26414728). The methyltransferase pynC then coverts pyranonigrin J to pyranonigrin I via N-methylation (PubMed:26414728). The FAD-dependent monooxygenase pynG catalyzes an epoxidation-mediated cyclization to form the dihydro-gamma-pyrone moiety, followed by pynD-catalyzed oxidation of the alcohol to the ketone and enolization to yield the characteristic tetramic acid-fused gamma-pyrone core of pyranonigrin H (PubMed:26414728). Pyranonigrin H is substrate of pynH for dehydration-mediated exo-methylene formation from the serine side chain to produce pyranonigrin E, before the oxidase pynE reduces the exo-methylene of pyranonigrin E into a pendant methyl to form pyranonigrin G (PubMed:26414728). The FAD-linked oxidoreductase pynB performs the reverse reaction and converts pyranonigrin G back to pyranonigrin E (PubMed:26414728).
  Evidence for the pathway: experimental (PMID:26414728)
Member: Methyltransferase pynC, gene pynC, UniProt A5ABG3, EC 2.1.1.-
  Function: Methyltransferase; part of the gene cluster that mediates the biosynthesis of pyranonigrins, a family of antioxidative compounds (PubMed:24106156, PubMed:26414728). The first step of pyranonigrins biosynthesis is performed by the hybrid PKS-NRPS synthetase that condenses 6 malonyl-CoA units to an acetyl starter unit, to form a 1,3,5-trioxotetradecane-6,8-dienyl-ACP (PubMed:24106156). The enoyl reductase (ER) domain of pynA is likely to be functional during the first two rounds of polyketide chain extension, to generate the saturated C-C bonds of the alkyl side chain (Probable). PynA subsequently forms the amide bond between the acyl chain and L-serine (PubMed:24106156, PubMed:26414728). Although pynA has a terminal reductase domain, it appears to require the thioesterase pynI for the release of the straight-chain intermediate from pynA via the formation of a tetramic acid pyranonigrin J (PubMed:26414728). The methyltransferase pynC then coverts pyranonigrin J to pyranonigrin I via N-methylation (PubMed:26414728). The FAD-dependent monooxygenase pynG catalyzes an epoxidation-mediated cyclization to form the dihydro-gamma-pyrone moiety, followed by pynD-catalyzed oxidation of the alcohol to the ketone and enolization to yield the characteristic tetramic acid-fused gamma-pyrone core of pyranonigrin H (PubMed:26414728). Pyranonigrin H is substrate of pynH for dehydration-mediated exo-methylene formation from the serine side chain to produce pyranonigrin E, before the oxidase pynE reduces the exo-methylene of pyranonigrin E into a pendant methyl to form pyranonigrin G (PubMed:26414728). The FAD-linked oxidoreductase pynB performs the reverse reaction and converts pyranonigrin G back to pyranonigrin E (PubMed:26414728).
  Evidence for the pathway: experimental (PMID:26414728)
Member: Cytochrome P450 monooxygenase pynD, gene pynD, UniProt A5ABG2, EC 1.14.14.-
  Cofactors: heme
  Function: Cytochrome P450 monooxygenase; part of the gene cluster that mediates the biosynthesis of pyranonigrins, a family of antioxidative compounds (PubMed:24106156, PubMed:26414728). The first step of pyranonigrins biosynthesis is performed by the hybrid PKS-NRPS synthetase that condenses 6 malonyl-CoA units to an acetyl starter unit, to form a 1,3,5-trioxotetradecane-6,8-dienyl-ACP (PubMed:24106156). The enoyl reductase (ER) domain of pynA is likely to be functional during the first two rounds of polyketide chain extension, to generate the saturated C-C bonds of the alkyl side chain (Probable). PynA subsequently forms the amide bond between the acyl chain and L-serine (PubMed:24106156, PubMed:26414728). Although pynA has a terminal reductase domain, it appears to require the thioesterase pynI for the release of the straight-chain intermediate from pynA via the formation of a tetramic acid pyranonigrin J (PubMed:26414728). The methyltransferase pynC then coverts pyranonigrin J to pyranonigrin I via N-methylation (PubMed:26414728). The FAD-dependent monooxygenase pynG catalyzes an epoxidation-mediated cyclization to form the dihydro-gamma-pyrone moiety, followed by pynD-catalyzed oxidation of the alcohol to the ketone and enolization to yield the characteristic tetramic acid-fused gamma-pyrone core of pyranonigrin H (PubMed:26414728). Pyranonigrin H is substrate of pynH for dehydration-mediated exo-methylene formation from the serine side chain to produce pyranonigrin E, before the oxidase pynE reduces the exo-methylene of pyranonigrin E into a pendant methyl to form pyranonigrin G (PubMed:26414728). The FAD-linked oxidoreductase pynB performs the reverse reaction and converts pyranonigrin G back to pyranonigrin E (PubMed:26414728).
  Evidence for the pathway: experimental (PMID:26414728)
Member: Oxidase pynE, gene pynE, UniProt A5ABG8, EC 1.-.-.-
  Function: Oxidase; part of the gene cluster that mediates the biosynthesis of pyranonigrins, a family of antioxidative compounds (PubMed:24106156, PubMed:26414728). The first step of pyranonigrins biosynthesis is performed by the hybrid PKS-NRPS synthetase that condenses 6 malonyl-CoA units to an acetyl starter unit, to form a 1,3,5-trioxotetradecane-6,8-dienyl-ACP (PubMed:24106156). The enoyl reductase (ER) domain of pynA is likely to be functional during the first two rounds of polyketide chain extension, to generate the saturated C-C bonds of the alkyl side chain (Probable). PynA subsequently forms the amide bond between the acyl chain and L-serine (PubMed:24106156, PubMed:26414728). Although pynA has a terminal reductase domain, it appears to require the thioesterase pynI for the release of the straight-chain intermediate from pynA via the formation of a tetramic acid pyranonigrin J (PubMed:26414728). The methyltransferase pynC then coverts pyranonigrin J to pyranonigrin I via N-methylation (PubMed:26414728). The FAD-dependent monooxygenase pynG catalyzes an epoxidation-mediated cyclization to form the dihydro-gamma-pyrone moiety, followed by pynD-catalyzed oxidation of the alcohol to the ketone and enolization to yield the characteristic tetramic acid-fused gamma-pyrone core of pyranonigrin H (PubMed:26414728). Pyranonigrin H is substrate of pynH for dehydration-mediated exo-methylene formation from the serine side chain to produce pyranonigrin E, before the oxidase pynE reduces the exo-methylene of pyranonigrin E into a pendant methyl to form pyranonigrin G (PubMed:26414728). The FAD-linked oxidoreductase pynB performs the reverse reaction and converts pyranonigrin G back to pyranonigrin E (PubMed:26414728).
  Evidence for the pathway: experimental (PMID:26414728)
Member: FAD-dependent monooxygenase pynG, gene pynG, UniProt A5ABG5, EC 1.-.-.-
  Cofactors: FAD
  Function: FAD-dependent monooxygenase; part of the gene cluster that mediates the biosynthesis of pyranonigrins, a family of antioxidative compounds (PubMed:24106156). The first step of pyranonigrins biosynthesis is performed by the hybrid PKS-NRPS synthetase that condenses 6 malonyl-CoA units to an acetyl starter unit, to form a 1,3,5-trioxotetradecane-6,8-dienyl-ACP (PubMed:24106156). The enoyl reductase (ER) domain of pynA is likely to be functional during the first two rounds of polyketide chain extension, to generate the saturated C-C bonds of the alkyl side chain (Probable). PynA subsequently forms the amide bond between the acyl chain and L-serine (PubMed:24106156, PubMed:26414728). Although pynA has a terminal reductase domain, it appears to require the thioesterase pynI for the release of the straight-chain intermediate from pynA via the formation of a tetramic acid pyranonigrin J (PubMed:26414728). The methyltransferase pynC then coverts pyranonigrin J to pyranonigrin I via N-methylation (PubMed:26414728). The FAD-dependent monooxygenase pynG catalyzes an epoxidation-mediated cyclization to form the dihydro-gamma-pyrone moiety, followed by pynD-catalyzed oxidation of the alcohol to the ketone and enolization to yield the characteristic tetramic acid-fused gamma-pyrone core of pyranonigrin H (PubMed:26414728). Pyranonigrin H is substrate of pynH for dehydration-mediated exo-methylene formation from the serine side chain to produce pyranonigrin E, before the oxidase pynE reduces the exo-methylene of pyranonigrin E into a pendant methyl to form pyranonigrin G (PubMed:26414728). The FAD-linked oxidoreductase pynB performs the reverse reaction and converts pyranonigrin G back to pyranonigrin E (PubMed:26414728).
  Evidence for the pathway: experimental (PMID:26414728)
Member: Aspartic protease-like protein pynH, gene pynH, UniProt A5ABG6, EC 3.4.23.-
  Function: Aspartic protease-like protein; part of the gene cluster that mediates the biosynthesis of pyranonigrins, a family of antioxidative compounds (PubMed:24106156). The first step of pyranonigrins biosynthesis is performed by the hybrid PKS-NRPS synthetase that condenses 6 malonyl-CoA units to an acetyl starter unit, to form a 1,3,5-trioxotetradecane-6,8-dienyl-ACP (PubMed:24106156). The enoyl reductase (ER) domain of pynA is likely to be functional during the first two rounds of polyketide chain extension, to generate the saturated C-C bonds of the alkyl side chain (Probable). PynA subsequently forms the amide bond between the acyl chain and L-serine (PubMed:24106156, PubMed:26414728). Although pynA has a terminal reductase domain, it appears to require the thioesterase pynI for the release of the straight-chain intermediate from pynA via the formation of a tetramic acid pyranonigrin J (PubMed:26414728). The methyltransferase pynC then coverts pyranonigrin J to pyranonigrin I via N-methylation (PubMed:26414728). The FAD-dependent monooxygenase pynG catalyzes an epoxidation-mediated cyclization to form the dihydro-gamma-pyrone moiety, followed by pynD-catalyzed oxidation of the alcohol to the ketone and enolization to yield the characteristic tetramic acid-fused gamma-pyrone core of pyranonigrin H (PubMed:26414728). Pyranonigrin H is substrate of pynH for dehydration-mediated exo-methylene formation from the serine side chain to produce pyranonigrin E, before the oxidase pynE reduces the exo-methylene of pyranonigrin E into a pendant methyl to form pyranonigrin G (PubMed:26414728). The FAD-linked oxidoreductase pynB performs the reverse reaction and converts pyranonigrin G back to pyranonigrin E (PubMed:26414728).
  Evidence for the pathway: experimental (PMID:26414728)
Member: Thioesterase pynI, gene pynI, UniProt A5ABG7, EC 3.1.-.-
  Function: Thioesterase; part of the gene cluster that mediates the biosynthesis of pyranonigrins, a family of antioxidative compounds (PubMed:24106156). The first step of pyranonigrins biosynthesis is performed by the hybrid PKS-NRPS synthetase that condenses 6 malonyl-CoA units to an acetyl starter unit, to form a 1,3,5-trioxotetradecane-6,8-dienyl-ACP (PubMed:24106156). The enoyl reductase (ER) domain of pynA is likely to be functional during the first two rounds of polyketide chain extension, to generate the saturated C-C bonds of the alkyl side chain (Probable). PynA subsequently forms the amide bond between the acyl chain and L-serine (PubMed:24106156, PubMed:26414728). Although pynA has a terminal reductase domain, it appears to require the thioesterase pynI for the release of the straight-chain intermediate from pynA via the formation of a tetramic acid pyranonigrin J (PubMed:26414728). The methyltransferase pynC then coverts pyranonigrin J to pyranonigrin I via N-methylation (PubMed:26414728). The FAD-dependent monooxygenase pynG catalyzes an epoxidation-mediated cyclization to form the dihydro-gamma-pyrone moiety, followed by pynD-catalyzed oxidation of the alcohol to the ketone and enolization to yield the characteristic tetramic acid-fused gamma-pyrone core of pyranonigrin H (PubMed:26414728). Pyranonigrin H is substrate of pynH for dehydration-mediated exo-methylene formation from the serine side chain to produce pyranonigrin E, before the oxidase pynE reduces the exo-methylene of pyranonigrin E into a pendant methyl to form pyranonigrin G (PubMed:26414728). The FAD-linked oxidoreductase pynB performs the reverse reaction and converts pyranonigrin G back to pyranonigrin E (PubMed:26414728).
  Evidence for the pathway: experimental (PMID:26414728)

Pathway: Secondary metabolite biosynthesis in Aspergillus niger (strain ATCC MYA-4892 / CBS 513.88 / FGSC A1513).
